LiuR - Caulobacterales
Caulobacterales, RegPrecise 3

Biological process: Branched-chain amino acid degradation
Regulator family: MerR
Regulator type: Transcription factor
Regulation mode: repressor
Genomes: Caulobacter crescentus CB15 (8 genes); Caulobacter sp. K31 (9 genes); Phenylobacterium zucineum HLK1 (5 genes); Caulobacter segnis ATCC 21756 (7 genes)
Most common sites: GTTTACGTAAGCGTTGAC, GTTGACGCTAACGTCATC, GTTGACGTTTACGTAAGC, CCTTACGCTTACGTCAGG, GTTTACGTTGACGCTAAG, GTTGACGCTAAGGTCATC

Regulated gene orthologs, most conserved first:
- acdL2 (Acyl-CoA dehydrogenase, long-chain specific, mitochondrial precursor (EC 1.3.99.13)): 4 of 4 genomes (CC1310, Caul_2048, PHZ_c2336, Cseg_1597)
- acdH2 (Acyl-CoA dehydrogenase family protein): 4 of 4 genomes (CC1311, Caul_2049, PHZ_c2335, Cseg_1598)
- liuR (Predicted transcriptional regulator LiuR of leucine degradation pathway, MerR family): 4 of 4 genomes (CC0081, Caul_0132, PHZ_c3353, Cseg_0076)
- acdH (Acyl-CoA dehydrogenase (EC 1.3.99.3)): 4 of 4 genomes (CC0080, Caul_0131, PHZ_c3354, Cseg_0075)
- acdL (Butyryl-CoA dehydrogenase (EC 1.3.99.2)): 3 of 4 genomes (CC0079, Caul_0130, Cseg_0074)
- acdA (3-ketoacyl-CoA thiolase (EC 2.3.1.16) @ Acetyl-CoA acetyltransferase (EC 2.3.1.9)): 2 of 4 genomes (CC0077, Cseg_0072)
- acdB (Enoyl-CoA hydratase [isoleucine degradation] (EC 4.2.1.17) / 3-hydroxyacyl-CoA dehydrogenase (EC 1.1.1.35) / 3-hydroxybutyryl-CoA epimerase (EC 5.1.2.3)): 1 of 4 genomes (CC0076)
- etfB (Electron transfer flavoprotein, beta subunit): 1 of 4 genomes (Caul_1047)
- etfA (Electron transfer flavoprotein, alpha subunit): 1 of 4 genomes (Caul_1046)
